solr (ZFIN:ZDB-GENE-070117-2374)
GO-CAM causal activity model. Organism: Danio rerio.

Annotated activities:
- ZDB-GENE-070117-2374 acts causally upstream of or within ventricular system development [mutant phenotype: PMID 9007242]
- ZDB-GENE-070117-2374 acts causally upstream of or within central nervous system maturation [mutant phenotype: PMID 9007242]